compound I3 [PMID: 23428964]
Type: synthetic organic

Targets:
Aminopeptidase N [Anpep] (inhibitor, inhibition; pKi 9.7; mouse; PMID 23428964)
Aminopeptidase N [ANPEP] (inhibitor, inhibition, selective; pKi 9.5; human; PMID 23428964)